AKR1A1: pathway-derived functional interactions
Reactome functional interaction network. Organism: Homo sapiens.

- AKR1A1 is acted on by [expression control] MYC.